The signaling pathways of this experiment
Baicalin promotes apoptosis and inhibits proliferation and migration of hypoxia-induced pulmonary artery smooth muscle cells by up-regulating A2a receptor via the SDF-1/CXCR4 signaling pathway. Xiaoying Huang, et al. BMC Complement Altern Med. 2018;18:330. PMC6292092, F9

The signaling pathways of this experiment. Baicalin exerted protective effects against hypoxic PASMCs via the upregulation of A2aR expression and downregulation of SDF-1/CXCR4 axis

Automatic matches of the figure's words to Homo sapiens gene names (unchecked): ADORA2A, CXCL12, CXCR4
